EC 3.1.6.18: glucuronate-2-sulfatase (BRENDA)
Reaction: hydrolysis of the 2-sulfate groups of the 2-O-sulfo-D-glucuronate residues of chondroitin sulfate, heparin and heparitin sulfate
Class: Hydrolases > Acting on ester bonds > Sulfuric-ester hydrolases
Synonyms: GAS, glucuronate 2-sulfatase, glucurono-2-sulfatase, sulfatase, glucuronate 2-
KEGG pathways: Glycosaminoglycan degradation

Shaklee, P.N.; Glaser, J.H.; Conrad, H.E. A sulfatase specific for glucuronic acid 2-sulfate residues in glycosaminoglycans (1985), J. Biol. Chem., 260, 9146-9149.
Organisms: Gallus gallus, Homo sapiens
Substrates and products: D-glucuronic acid 2-sulfate-2,5-anhydro-D-mannitol 6-sulfate + H2O -> D-glucuronic acid 2,5-anhydro-D-mannitol 6-sulfate + SO42- (i.e. GSMS) [Gallus gallus, Homo sapiens]; D-glucuronic acid 2-sulfate-2,5-anhydro-D-mannitol 6-sulfate + H2O -> D-glucuronic acid 2,5-anhydro-D-mannitol 6-sulfate + SO42- (enzyme removes ester sulfate from 2-position) [Gallus gallus, Homo sapiens]; D-glucuronic acid 2-sulfate-2,5-anhydro-D-talitol 6-sulfate + H2O -> D-glucuronic acid 2,5-anhydro-D-talitol 6-sulfate + SO42- (i.e. GSTS) [Gallus gallus, Homo sapiens]; no hydrolysis of iduronate 2-sulfate residues [Gallus gallus, Homo sapiens]
Inhibitors (-): SO42- (product inhibition) [Gallus gallus, Homo sapiens]
Localisation: lysosome [Gallus gallus, Homo sapiens]
Source tissue: skin fibroblast (cell culture) [Homo sapiens]; skin fibroblast (cell-lines from normal and Hunter's disease, i.e. idurono 2-sulfatase deficient individuals) [Homo sapiens]; tibial chondrocyte [Gallus gallus]; tibial chondrocyte (embryonal, cell culture) [Homo sapiens]
Subunits: x * 47000 + x * 19500, enzyme from liver, SDS-PAGE [Homo sapiens]
Molecular weight: 19500 Da (x * 47000 + x * 19500, enzyme from liver, SDS-PAGE) [Homo sapiens]; 47000 Da (x * 47000 + x * 19500, enzyme from liver, SDS-PAGE) [Homo sapiens]
pH optimum: 4 [Gallus gallus]
pH range: 3-4.9 (about 90% of maximal activity at pH 3 and about half-maximal activity at pH 4.9) [Gallus gallus]

Freeman, C.; Hopwood, J.J. Human liver glucuronate 2-sulphatase. Purification, characterization and catalytic properties (1989), Biochem. J., 259, 209-216.
Organisms: Homo sapiens
Substrates and products: D-glucuronic acid 2-sulfate-2,5-anhydro-D-mannitol 6-sulfate + H2O -> D-glucuronic acid 2,5-anhydro-D-mannitol 6-sulfate + SO42- (i.e. GSMS); D-glucuronic acid 2-sulfate-2,5-anhydro-D-mannitol 6-sulfate + H2O -> D-glucuronic acid 2,5-anhydro-D-mannitol 6-sulfate + SO42- (i.e. heparan sulfate); D-glucuronic acid 2-sulfate-2,5-anhydro-D-mannitol 6-sulfate + H2O -> D-glucuronic acid 2,5-anhydro-D-mannitol 6-sulfate + SO42- (disaccharide substrate derived from heparin); D-glucuronic acid 2-sulfate-2,5-anhydro-D-talitol 6-sulfate + H2O -> D-glucuronic acid 2,5-anhydro-D-talitol 6-sulfate + SO42- (i.e. chondroitin sulfate); D-glucuronic acid 2-sulfate-2,5-anhydro-D-talitol 6-sulfate + H2O -> D-glucuronic acid 2,5-anhydro-D-talitol 6-sulfate + SO42- (i.e. GSTS); no hydrolysis of iduronate 2-sulfate residues
Metals and ions: Cu2+ (activation); Zn2+ (activation)
Activators (+): bovine serum albumin (activation)
Inhibitors (-): EDTA; Glucuronic acid 2,5-anhydro-D-mannitol 6-sulfate (product inhibition); Glucuronic acid 2-sulfate-2,5-anhydro-D-mannitol 6-sulfate (i.e. GSMS, substrate inhibition, above 0.004 mM); Glucuronic acid 2-sulfate-2,5-anhydro-D-talitol 6-sulfate (i.e. GSTS, substrate inhibition, above 0.004 mM); NaCl; NaH2PO4; O-alpha-Iduronic acid 2-sulfate-1,4-O-(2,5)-anhydro-D-mannitol 6-sulfate; SO42- (product inhibition)
Specific activity: 6.65 µmol/min/mg (liver)
Localisation: lysosome
Source tissue: kidney; liver; lung; skin fibroblast
Post-translational modification: glycoprotein
Molecular weight: 69000 Da (enzyme from liver, gel filtration)
pH optimum: 3 (glucuronic acid 2-sulfate-2,5-anhydro-D-mannitol 6-sulfate as substrate); 3.2 (glucuronic acid 2-sulfate-2,5-anhydro-D-talitol 6-sulfate as substrate)
pI: 4.6-4.7 (urine enzyme forms with pI: 4.6, 5.2, 5.8 and pI: below 4); 5.2 (urine enzyme forms with pI: 4.6, 5.2, 5.8 and pI: below 4); 5.8 (urine enzyme forms with pI: 4.6, 5.2, 5.8 and pI: below 4); 6.5 (major enzyme form from human skin); 6.5 (skin fibroblasts, additional enzyme form 5.4, 5.8, below 4 and above 7.5); 7.5 (above, major enzyme form in liver, more than 90% of liver activity, chromatofocusing)
Storage: 4°C, in 50 mM sodium acetate buffer, pH 5.6, 0.5 M NaCl, partially purified enzyme preparation, 10% loss of activity within 1 month, purified enzyme, t1/2: 48 h, 0.1 mg/ml bovine serum albumin stabilizes
Purification: liver

Freeman, C.; Hopwood, J.J. Glucuronate-2-sulphatase activity in cultured human skin fibroblast homogenates (1991), Biochem. J., 279, 399-405.
Organisms: Homo sapiens
Substrates and products: D-glucuronic acid 2-sulfate-2,5-anhydro-D-mannitol 6-sulfate + H2O -> D-glucuronic acid 2,5-anhydro-D-mannitol 6-sulfate + SO42- (i.e. O-beta-glucuronic acid 2-sulfate-1,4-O-(2,5)-anhydromannitol 6-sulfate); D-glucuronic acid 2-sulfate-2,5-anhydro-D-mannitol 6-sulfate + H2O -> D-glucuronic acid 2,5-anhydro-D-mannitol 6-sulfate + SO42- (i.e. GSMS); D-glucuronic acid 2-sulfate-2,5-anhydro-D-talitol 6-sulfate + H2O -> D-glucuronic acid 2,5-anhydro-D-talitol 6-sulfate + SO42- (i.e. O-beta-glucuronic acid 2-sulfate-1,4-O-(2,5)-anhydrotalitol 6-sulfate); D-glucuronic acid 2-sulfate-2,5-anhydro-D-talitol 6-sulfate + H2O -> D-glucuronic acid 2,5-anhydro-D-talitol 6-sulfate + SO42- (i.e. GSTS); no hydrolysis of iduronate 2-sulfate residues
Metals and ions: Cu2+ (activation); Cu2+ (pH-dependent: over pH-range 3-4.2, inhibits at higher pH, glucuronic acid 2-sulfate-2,5-anhydro-D-mannitol 6-sulfate as substrate); NaCl (stimulation, over pH-range 4.2-4.8, glucuronic acid 2-sulfate-2,5-anhydro-D-mannitol 6-sulfate as substrate, inhibits at pH 3); Zn2+ (activation); Zn2+ (over pH-range 3-4.8)
Activators (+): bovine serum albumin (activation); bovine serum albumin (over pH-range 2.7-5.7, maximal activation at 1 mg/ml and pH 3.3, glucuronic acid 2-sulfate-2,5-anhydro-D-mannitol 6-sulfate as substrate)
Inhibitors (-): Cu2+ (above pH 4.2, activation over pH-range 3-4.2, glucuronic acid 2-sulfate-2,5-anhydro-D-mannitol 6-sulfate as substrate); EDTA (glucuronic acid 2-sulfate-2,5-anhydro-D-mannitol 6-sulfate as substrate); NaCl (at pH 3, glucuronic acid 2-sulfate-2,5-anhydro-D-mannitol 6-sulfate as substrate; stimulates between pH 4.2-4.8); NaH2PO4 (glucuronic acid 2-sulfate-2,5-anhydro-D-mannitol 6-sulfate as substrate); SO42- (glucuronic acid 2-sulfate-2,5-anhydro-D-mannitol 6-sulfate as substrate; product inhibition)
Source tissue: skin fibroblast (cell culture)
pH optimum: the pH/activity profile depends on buffer composition and ionic strength, particularly at lower pH-values; 2.7 (20 mM sodium formate buffer, glucuronic acid 2-sulfate-2,5-anhydro-D-talitol 6-sulfate as substrate); 3 (glucuronic acid 2-sulfate-2,5-anhydro-D-mannitol 6-sulfate as substrate); 3 (4-20 mM sodium formate or 20-60 mM sodium acetate buffer); 3.3 (60 mM sodium formate or 60 mM glycine/HCl buffer, glucuronic acid 2-sulfate-2,5-anhydro-D-mannitol 6-sulfate as substrate)

Dhamale, O.P.; Lawrence, R.; Wiegmann, E.M.; Shah, B.A.; Al-Mafraji, K.; Lamanna, W.C.; Luebke, T.; Dierks, T.; Boons, G.J.; Esko, J.D. Arylsulfatase K is the lysosomal 2-sulfoglucuronate sulfatase (2017), ACS Chem. Biol., 12, 367-373 .
Organisms: Homo sapiens
Protein: ARSK (Q6UWY0)
Substrates and products: 2-sulfoglucuronate-N-acetylglucosamine + H2O -> D-glucuronic acid N-acetylglucosamine + sulfate; 2-sulfoglucuronate-N-sulfoglucosamine + H2O -> D-glucuronic acid N-sulfoglucosamine + sulfate; arylsulfatase K acts selectively on 2-sulfoglucuronate and lacks activity against 2-sulfoiduronate
Variants: C80A (active site mutant lacking formylglycine, is not active with substrate 2-sulfoglucuronate-N-acetylglucosamine)
Cloning: expression in HEK-293 cell
Names used: ARSK; arylsulfatase K